RTKI cpd
Bos taurus, Comparative Toxicogenomics Database, MeSH C101044

Interactions in context:
- RTKI cpd inhibits the reaction [Estradiol results in increased phosphorylation of and results in increased activity of MAPK1 protein] (PMID 15615701)
- RTKI cpd inhibits the reaction [Resveratrol results in increased phosphorylation of and results in increased activity of MAPK1 protein] (PMID 15615701)
- RTKI cpd inhibits the reaction [Estradiol results in increased phosphorylation of and results in increased activity of MAPK3 protein] (PMID 15615701)
- RTKI cpd inhibits the reaction [Resveratrol results in increased phosphorylation of and results in increased activity of MAPK3 protein] (PMID 15615701)
